Organism: Rhodopseudomonas palustris (strain HaA2)

Sub-pathway: L-histidine from 5-phospho-alpha-D-ribose 1-diphosphate
Step 1 of 9: ATP phosphoribosyltransferase, gene hisG (RPB_1845), UniProt Q2IZ07, EC 2.4.2.17
  1-(5-phospho-beta-D-ribosyl)-ATP + diphosphate = 5-phospho-alpha-D-ribose 1-diphosphate + ATP [RHEA:18473]
  Cofactors: Mg(2+)
  Regulation: Feedback inhibited by histidine.
  Location: Cytoplasm
  Function: Catalyzes the condensation of ATP and 5-phosphoribose 1-diphosphate to form N'-(5'-phosphoribosyl)-ATP (PR-ATP). Has a crucial role in the pathway because the rate of histidine biosynthesis seems to be controlled primarily by regulation of HisG enzymatic activity.
  Evidence for the pathway: by sequence model
Step 3 of 9: Phosphoribosyl-AMP cyclohydrolase, gene hisI (RPB_2185), UniProt Q2IY19, EC 3.5.4.19
  1-(5-phospho-beta-D-ribosyl)-5'-AMP + H2O = 1-(5-phospho-beta-D-ribosyl)-5-[(5-phospho-beta-D-ribosylamino)methylideneamino]imidazole-4-carboxamide [RHEA:20049]
  Cofactors: Mg(2+), Zn(2+)
  Location: Cytoplasm
  Function: Catalyzes the hydrolysis of the adenine ring of phosphoribosyl-AMP.
  Evidence for the pathway: by sequence model
Step 4 of 9: 1-(5-phosphoribosyl)-5-[(5-phosphoribosylamino)methylideneamino] imidazole-4-carboxamide isomerase, gene hisA (RPB_0408), UniProt Q2J341, EC 5.3.1.16
  1-(5-phospho-beta-D-ribosyl)-5-[(5-phospho-beta-D-ribosylamino)methylideneamino]imidazole-4-carboxamide = 5-[(5-phospho-1-deoxy-D-ribulos-1-ylimino)methylamino]-1-(5-phospho-beta-D-ribosyl)imidazole-4-carboxamide [RHEA:15469]
  Location: Cytoplasm
  Evidence for the pathway: by sequence model
Step 5 of 9: Imidazole glycerol phosphate synthase subunit HisF, gene hisF (RPB_0409), UniProt Q2J340, EC 4.3.2.10
  5-[(5-phospho-1-deoxy-D-ribulos-1-ylimino)methylamino]-1-(5-phospho-beta-D-ribosyl)imidazole-4-carboxamide + L-glutamine = D-erythro-1-(imidazol-4-yl)glycerol 3-phosphate + 5-amino-1-(5-phospho-beta-D-ribosyl)imidazole-4-carboxamide + L-glutamate + H(+) [RHEA:24793]
  Location: Cytoplasm
  Function: IGPS catalyzes the conversion of PRFAR and glutamine to IGP, AICAR and glutamate. The HisF subunit catalyzes the cyclization activity that produces IGP and AICAR from PRFAR using the ammonia provided by the HisH subunit.
  Evidence for the pathway: by sequence model
Step 6 of 9: Imidazoleglycerol-phosphate dehydratase, gene hisB (RPB_0405), UniProt Q2J344, EC 4.2.1.19
  D-erythro-1-(imidazol-4-yl)glycerol 3-phosphate = 3-(imidazol-4-yl)-2-oxopropyl phosphate + H2O [RHEA:11040]
  Location: Cytoplasm
  Evidence for the pathway: by sequence model
Step 7 of 9: Histidinol-phosphate aminotransferase, gene hisC (RPB_4254), UniProt Q2IS68, EC 2.6.1.9
  L-histidinol phosphate + 2-oxoglutarate = 3-(imidazol-4-yl)-2-oxopropyl phosphate + L-glutamate [RHEA:23744]
  Cofactors: pyridoxal 5'-phosphate
  Evidence for the pathway: by sequence model

Pathway: L-histidine biosynthesis (amino-acid biosynthesis) in Rhodopseudomonas palustris (strain HaA2).
